Type: chemical
Organism: Homo sapiens

Targets:
- [this chemical] down-regulates the quantity of MT-CO1 by chemical inhibition. PMID 23148581

Regulator: chloramphenicol
Identifier: CHEBI:17698